Pianp mouse PMID:31511635
Organism: Mus musculus
Type: Gene Ontology causal activity model

Activities:
1. activity of Pianp [PMID 31511635]
   occurs in: Purkinje cell [PMID 31511635]
   is causally upstream of or within homeostasis of number of cells [PMID 31511635]
2. activity of Pianp [PMID 31511635]
   occurs in: presynapse [PMID 31511635]
   is causally upstream of or within glutamate secretion [PMID 31511635]
3. activity of Pianp [PMID 31511635]
   occurs in: brain [PMID 31511635]
   is causally upstream of or within gene expression [PMID 31511635]
4. activity of Pianp [PMID 31511635]
   is causally upstream of or within gamma-aminobutyric acid signaling pathway [PMID 31511635]
5. activity of Pianp [PMID 31511635]
   is causally upstream of or within social behavior [PMID 31511635]
6. activity of Pianp [PMID 31511635]
   is causally upstream of or within cerebellum development [PMID 31511635]
7. activity of Pianp [PMID 31511635]
   is causally upstream of or within dentate gyrus development [PMID 31511635]
8. activity of Pianp [PMID 31511635]
   is causally upstream of or within visual learning [PMID 31511635]
9. activity of Pianp [PMID 31511635]
   is causally upstream of or within response to stress [PMID 31511635]

Gene products: Pianp